# SCO1839 regulon

Organism: Streptomyces coelicolor A3(2)
Source: Abasy Atlas

Targets (1):
- SCO3925, transcriptional regulator: weak evidence
